# glycine amidinotransferase
KEGG ortholog K00613
Symbol: GATM
EC: 2.1.4.1

Reactions catalysed
- L-Arginine + Glycine <=> L-Ornithine + Guanidinoacetate (R00565)
- L-Arginine + 4-Aminobutanoate <=> L-Ornithine + 4-Guanidinobutanoate (R01989)

Pathways
- Glycine, serine and threonine metabolism (map00260)
- Arginine and proline metabolism (map00330)
- Metabolic pathways (map01100)

Modules
- Creatine pathway (M00047)

Diseases
- Cerebral creatine deficiency syndrome (H00849)
- Fanconi renotubular syndrome (H01198)

Functional classification
- Enzymes > 2. Transferases > 2.1  Transferring one-carbon groups > 2.1.4  Amidinotransferases > 2.1.4.1  glycine amidinotransferase

Genes in model organisms
- Homo sapiens (human): GATM
- Mus musculus (house mouse): Gatm
- Rattus norvegicus (rat): Gatm
- Danio rerio (zebrafish): gatm

Cross-references
- COG: COG1834
- GO: 0015068

References
- Humm A et al. The amino acid sequences of human and pig L-arginine:glycine amidinotransferase. FEBS Lett 339:101-7 (1994) PMID:8313955
